Curated chemical-gene interactions, Comparative Toxicogenomics Database
Organism: Rattus norvegicus

The compound results in decreased activity of protein:
- Alox12, Alox5 (PMID 3928952)

Compound: acetone phenylhydrazone (MeSH C045543)
